A KEGG ortholog group

[Functional classification]
- KEGG Orthology (KO) > Brite Hierarchies > Protein families: genetic information processing > Membrane trafficking
- Membrane trafficking > Autophagy > Other autophagy associated proteins > mTORC2 complex

The ortholog described above: target of rapamycin complex 2 subunit AVO2
KEGG ortholog K25576
Symbol: AVO2

[Genes in model organisms]
- Saccharomyces cerevisiae (budding yeast): AVO2

[Cross-references]
- COG: COG0666

[References]
- Loewith R et al. Two TOR complexes, only one of which is rapamycin sensitive, have distinct roles in cell growth control. Mol Cell 10:457-68 (2002) PMID:12408816
